Biotransformation rule bt0210: Sulfoaromatic -> Aromatic alcohol (EAWAG-BBD)

Aerobic Likelihood: Neutral
EAWAG-BBD Reaction(s):
- Benzothiazole-2-sulfonate ([O-]S(=O)(=O)c1nc2ccccc2s1) + [O] => 2-Hydroxybenzothiazole (Oc1nc2ccccc2s1) + [S]; catalysed by benzothiazole-2-sulfonate hydrolase (EC 3.13.1.-); reference: De Wever H, Vereecken K, Stolz A, Verachtert H. Appl Environ Microbiol (1998) 64(9): 3270-4.
- Branched-chain dodecylbenzene sulfonate (CCCCCCCCCCCCc1ccc(cc1)S([O-])(=O)=O) + O2 + 2H+ + 2e- => Branched-chain dodecyl-4-hydroxy-benzene (CCCCCCCCCCCCc1ccc(O)cc1) + HSO4-; catalysed by branched-chain dodecylbenzene sulfonate monooxygenase (EC 1.14.-.-); reference: Campos-Garcia J, Esteve A, Vazquez-Duhalt R, Ramos JL, Soberon-Chavez G. Appl Environ Microbiol (1999) 65(8): 3730-4.
- 5-Sulfosalicylate (Oc1ccc(cc1C([O-])=O)S([O-])(=O)=O) + O2 + 2H+ + 2e- => Gentisate (Oc1ccc(O)c(c1)C([O-])=O) + HSO4-; catalysed by 5-sulfosalicylate monooxygenase (EC 1.14.-.-); reference: Wittich RM, Rast HG, Knackmuss HJ. Appl Environ Microbiol (1988) 54(7): 1842-7.
- Toluene-4-sulfonate (Cc1ccc(cc1)S([O-])(=O)=O) + 1/2O2 + H+ => 4-Hydroxytoluene (Cc1ccc(O)cc1) + HSO3-; catalysed by toluene-4-sulfonate monooxygenase (EC 1.14.-.-); reference: Beil S, Kertesz MA, Leisinger T, Cook AM. Microbiology (1996) 142 ( Pt 8): 1989-95.
Enzymes whose known reactions match this rule in silico (enviLink): branched-chain dodecylbenzene sulfonate monooxygenase (EC 1.14.-.-);  (EC 1.14.13.-); benzothiazole-2-sulfonate hydrolase (EC 3.13.1.-).